A drug group

Class:
  Antibacterial
  DG01710  beta-Lactam antibiotic
  DG01714  Cephalosporin skeleton group
  DG01488  Cephem
  DG01804  Oxyimino beta-lactam

Name of this drug group: Cefquinome
KEGG drug group DG01433

Members:
  D07652  Cefquinome (INN)
  D03429  Cefquinome sulfate (USAN)
